LDHD: pathway-derived functional interactions
Reactome functional interaction network. Organism: Homo sapiens.

LDHD is acted on by [expression control] CREB1.
LDHD is functionally linked, without direction, to [same complex, shared input] LONP1.